A compound

[Properties]
- Formula: C6H13NO4
- Exact mass: 163.0845
- Mol weight: 163.17

[Reactions]
- N-Hydroxy-L-isoleucine + Oxygen + [Reduced NADPH---hemoprotein reductase] <=> this compound + [Oxidized NADPH---hemoprotein reductase] + H2O (R10028, EC 1.14.14.38, 1.14.14.39)
- this compound <=> (E)-2-Methylbutanal oxime + CO2 + H2O (R10029, EC 1.14.14.38, 1.14.14.39)

[Pathways]
- Cyanoamino acid metabolism (map00460)
- Biosynthesis of secondary metabolites (map01110)

Name of this compound: N,N-Dihydroxy-L-isoleucine
KEGG compound C20311

[Cross-references]
- PubChem: 163312049
